Phenylpropanoid Derivative Degradation

ModelSEED biochemistry holds 30 reactions in this class.

Broader classes: Phenolic Compound Degradation; Secondary Metabolite Degradation; Aromatic Compound Degradation; Degradation/Utilization/Assimilation

Pathways whose reactions all fall in this class (9):
- 4-coumarate degradation (aerobic) (7 reactions)
- 4-coumarate degradation (anaerobic) (9 reactions)
- baicalein degradation (hydrogen peroxide detoxification) (4 reactions)
- coniferin metabolism (4 reactions)
- coumarin metabolism (to melilotic acid) (3 reactions)
- ferulate degradation (3 reactions)
- furcatin degradation (1 reactions)
- resveratrol degradation (1 reactions)
- trans-caffeate degradation (aerobic) (4 reactions)